trp channels
Organism: Homo sapiens
Source: Surfaceome, functional category of intercellular communication
Parent category: transporter

Members (7):
- MCOLN1, PKD2, PKD2L1, TRPV2, TRPV4, TRPV5, TRPV6